MOGAT3 (Homo sapiens): relations recorded in Comparative Toxicogenomics Database

MOGAT3 is affected by 2,3,7,8-tetrachlorodibenzodioxine [PMID 20106945, 21632981]; Resveratrol [PMID 23557933]; Rosiglitazone [PMID 25572481]; benzo[a]pyrene [PMID 27901495, 32234424]; bisphenol A [PMID 31601247]; cyclosporin A [PMID 20106945]; dicrotophos [PMID 28302478]; disodium selenite [PMID 18175754]; formaldehyde [PMID 27905399]; fulvestrant [PMID 31601247]; perfluorononanoic acid [PMID 32588087]; sodium arsenite [PMID 25879800]; tris(2-butoxyethyl) phosphate [PMID 29024780]; urethane [PMID 28818685]; valproic acid [PMID 29154799].